DNA-with-Alkylated-Adenines (cpd26911) in ModelSEED biochemistry

formula C10H11N5O9P2R3, charge -1; SMILES *OP(=O)([O-])OC[C@H]1O[C@@H](n2cnc3c(N)nc[n+](*)c32)C[C@@H]1OP(=O)([O-])O*

Synonyms: a DNA with alkylated adenine; an alkylated adenine in DNA

MetaCyc DNA-with-Alkylated-Adenines

Consumed in:
- H2O + DNA-with-Alkylated-Adenines <=> 3-Methyladenine + DNA-N (rxn18017, EC 3.2.2.20)
- H2O + DNA-with-Alkylated-Adenines <=> 3-Methyladenine + DNA-containing-a-Purinic-Sites (rxn26131, EC 3.2.2.20)